Pathway figure: Working model to explain the antidiabetic effect of Ad36
Paper: Template to improve glycemic control without reducing adiposity or dietary fat. R. Krishnapuram, et al. Am J Physiol Endocrinol Metab. 2011 May;300(5):E779-E789. PMC3093976, F5
Possible Mus musculus genes, matched automatically to the figure's text: Irs1, Irs2, ras

Caption: Working model to explain the antidiabetic effect of Ad36. Overall, data from – suggest that, in adipose tissue, skeletal muscle, and liver of mice, Ad36 downregulates insulin signaling yet upregulates the Ras-PI3K pathway, which upregulates Glut1 and Glut4 in skeletal muscle and adipose tissue and downregulates Glut2 in liver. Furthermore, Ad36 increases adiponectin, which may activate AMPK. Collectively, this leads to greater glucose uptake by adipose tissue and skeletal muscle and reduces hepatic glucose release, which may contribute to Ad36-induced improvement in systemic glycemic control.
